Menaquinone biosynthesis in Shigella dysenteriae serotype 1 (strain Sd197)

Class: Quinol/quinone metabolism

Member: o-succinylbenzoate synthase, gene menC (SDY_2457), UniProt Q32DS7, EC 4.2.1.113
  (1R,6R)-6-hydroxy-2-succinyl-cyclohexa-2,4-diene-1-carboxylate = 2-succinylbenzoate + H2O [RHEA:10196]
  Cofactors: a divalent metal cation
  Function: Converts 2-succinyl-6-hydroxy-2,4-cyclohexadiene-1-carboxylate (SHCHC) to 2-succinylbenzoate (OSB).
  Evidence for the pathway: by sequence model
Member: 2-succinyl-5-enolpyruvyl-6-hydroxy-3-cyclohexene-1-carboxylate synthase, gene menD (SDY_2460), UniProt Q32DS4, EC 2.2.1.9
  isochorismate + 2-oxoglutarate + H(+) = 5-enolpyruvoyl-6-hydroxy-2-succinyl-cyclohex-3-ene-1-carboxylate + CO2 [RHEA:25593]
  Cofactors: Mg(2+), Mn(2+), thiamine diphosphate
  Function: Catalyzes the thiamine diphosphate-dependent decarboxylation of 2-oxoglutarate and the subsequent addition of the resulting succinic semialdehyde-thiamine pyrophosphate anion to isochorismate to yield 2-succinyl-5-enolpyruvyl-6-hydroxy-3-cyclohexene-1-carboxylate (SEPHCHC).
  Evidence for the pathway: by sequence model
Member: 2-succinyl-6-hydroxy-2,4-cyclohexadiene-1-carboxylate synthase, gene menH (SDY_2459), UniProt Q32DS5, EC 4.2.99.20
  5-enolpyruvoyl-6-hydroxy-2-succinyl-cyclohex-3-ene-1-carboxylate = (1R,6R)-6-hydroxy-2-succinyl-cyclohexa-2,4-diene-1-carboxylate + pyruvate [RHEA:25597]
  Function: Catalyzes a proton abstraction reaction that results in 2,5-elimination of pyruvate from 2-succinyl-5-enolpyruvyl-6-hydroxy-3-cyclohexene-1-carboxylate (SEPHCHC) and the formation of 2-succinyl-6-hydroxy-2,4-cyclohexadiene-1-carboxylate (SHCHC).
  Evidence for the pathway: by sequence model

Sub-pathway: menaquinol from 1,4-dihydroxy-2-naphthoate
Step 2 of 2: Ubiquinone/menaquinone biosynthesis C-methyltransferase UbiE, gene ubiE (SDY_3910), UniProt Q32A11, EC 2.1.1.163, 2.1.1.201
  a 2-demethylmenaquinol + S-adenosyl-L-methionine = a menaquinol + S-adenosyl-L-homocysteine + H(+) [RHEA:42640]
  a 2-methoxy-6-(all-trans-polyprenyl)benzene-1,4-diol + S-adenosyl-L-methionine = a 5-methoxy-2-methyl-3-(all-trans-polyprenyl)benzene-1,4-diol + S-adenosyl-L-homocysteine + H(+) [RHEA:28286]
  Evidence for the pathway: by sequence model
